A KEGG ortholog group

Pathways
  Viral replication (map03240)

Functional classification
  KEGG Orthology (KO) > Brite Hierarchies > Viral protein families > Viral proteins
  Viral proteins > dsDNA viruses > Human cytomegalovirus (Human herpesvirus 5)

The ortholog described above: Cytomegalovirus major DNA-binding protein
KEGG ortholog K25243
Symbol: UL57, DBP

References
  Kiehl A et al. Multiple 5' ends of human cytomegalovirus UL57 transcripts identify a complex, cycloheximide-resistant promoter region that activates oriLyt. Virology 314:410-22 (2003) doi:10.1016/s0042-6822(03)00438-0
